Pathway figure: SOC turnover processes and the SOC turnover feedback loops(A) Sufficient exogenous C input increases SOC storage
Paper: Microbial carbon use efficiency and soil organic carbon: Which is the determinant?. Bingchang Tan, et al. Innovation (Camb). 2025 Nov 03;6(11). PMC12628135, F1

Caption: SOC turnover processes and the SOC turnover feedback loops(A) Sufficient exogenous C input increases SOC storage. Through humification (h), exogenous C (e.g., from plant) is divided into three flows: release to the atmosphere as CO2, be incorporated into SOC directly, and be absorbed by microorganisms. Microorganisms absorb C from exogenous C and SOC, generate necromass to form SOC (e.g., entombing effect [EE] pathway), and release enzymes to boost the decomposition of SOC (higher k) and exogenous C (lower h), thereby triggering SOC loss (e.g., decomposing effect [DE] pathway). Microorganisms also release CO2 via respiration. As SOC content accumulates over time, its decomposability increases simultaneously, because the proportion of active SOC (e.g., particulate organic carbon) rises. This makes SOC-derived energy and nutrients more accessible for microorganisms and increases microbial CUE and biomass, which both enhance SOC formation and decomposition.(B–E) Owing to the different effects (null, negative, and positive) of SOC on the h/k ratio, there is null (B), negative (C), and positive (D) feedback of SOC turnover, which leads to a linear, asymptotic, and exponential E-i relationship, respectively (E). The negative feedback (C) is most likely to occur since the soil’s capacity to store C is finite.(F) The DE pathway that decreases the h/k ratio outweighs the EE pathway, causing negative feedback.(G) If the EE pathway were to outweigh the DE pathway, positive feedback would be formed. Factors such as climate (CL), vegetation (VE), and edaphic properties (EDs) can affect the SOC turnover processes, but these factors and C input are not included in a feedback loop since they are independent of SOC content. Symbols “–”, “+”, and “0” indicates inhibition, promotion, and null effect, respectively
